Organism: Plasmodium falciparum 3D7
Source: Malaria Parasite Metabolic Pathways (MPMP)

Proteins in the map:
- PF3D7_1215000: thioredoxin peroxidase 2
- PF3D7_1330000: pith domain-containing protein, putative
- PF3D7_1416500: NADP-specific glutamate dehydrogenase
- PF3D7_1312600: 2-oxoisovalerate dehydrogenase subunit alpha, mitochondrial, putative
- PF3D7_1457200: thioredoxin 1
- PF3D7_1462800: glyceraldehyde-3-phosphate dehydrogenase
- PF3D7_1412800: peptide N-myristoyltransferase glycylpeptide N-tetradecanoyltransferase
- PF3D7_1309600: ribosomal RNA methyltransferase, putative
- PF3D7_0520500: phosphomethylpyrimidine kinase, putative
- PF3D7_1129000
- PF3D7_0513300
- PF3D7_1337100: protein kinase 6
- PF3D7_0922500: phosphoglycerate kinase
- PF3D7_0807300: ras-related protein Rab-18
- PF3D7_1127100: deoxyuridine 5'-triphosphate nucleotidohydrolase dUTP pyrophosphatase
- PF3D7_1453800: glucose-6-phosphate dehydrogenase-6-phosphogluconolactonase
- PF3D7_1320600: ras-related protein Rab-11A
- PF3D7_1460400: ubiquitin carboxyl-terminal hydrolase isozyme L3
- PF3D7_1015300: methionine aminopeptidase 1b, putative
- PF3D7_0520900: S-adenosyl-L-homocysteine hydrolase adenosylhomocysteinase
- PF3D7_0918600: ATP-dependent DNA helicase Q1; bloom protein homolog
- PF3D7_1029600: adenosine deaminase
- PF3D7_0307400
- PF3D7_1113700: glyoxalase I
- PF3D7_1023200: orotidine 5'-phosphate decarboxylase

This is the pathway Parasite proteins that form complexes with natural products

Category: Drug > Mode of action
